FBXW10: pathway-derived functional interactions
Reactome functional interaction network. Organism: Homo sapiens.

- FBXW10 acts on [catalysis, same complex, shared input] UBE2A.
- FBXW10 acts on and is acted on by [catalysis, same complex, shared input] CCDC22, COMMD1, CUL1, DCUN1D3, RBX1, RPS27A, SKP1, UBA52, UBB, UBC.
- FBXW10 acts on and is acted on by [catalysis, shared input] BTRC, CCNF, DTX3L, FBXL12, FBXL13, FBXL14, FBXL15, FBXL16, FBXL18, FBXL19, FBXL20, FBXL21P, FBXL22, FBXL3, FBXL4, FBXL5, FBXL7, FBXL8, FBXO10, FBXO11, FBXO15, FBXO17, FBXO2, FBXO21, FBXO22, FBXO27, FBXO30, FBXO31, FBXO32, FBXO4, FBXO40, FBXO41, FBXO44, FBXO6, FBXO7, FBXO9, FBXW11, FBXW12, FBXW2, FBXW4, FBXW5, FBXW7, FBXW8, FBXW9, HECTD2, HERC5, HERC6, HUWE1, LMO7, LONRF1, MIB2, MYLIP, NEDD4L, RBBP6, RBCK1, RLIM, RNF114, RNF115, RNF144B, RNF19A, RNF19B, RNF213, RNF217, SIAH1, SIAH2, SKP2, SMURF2, SPSB1, TRIM21, TRIM36, TRIM69, TRIP12, UBR2, UNKL, WSB1, ZNRF1, ZNRF2.
- FBXW10 is acted on by [catalysis, inhibition, same complex, shared input] DCUN1D1, NEDD8, UBE2M.
- FBXW10 is acted on by [catalysis] COPS2, COPS3, COPS4, COPS5, COPS6, COPS7A, COPS7B, COPS8, GPS1.
- FBXW10 is functionally linked, without direction, to [same complex, shared input] CAND1.